Organism: Homo sapiens
Source: CancerGeneCensus, role

Members (62):
1. ABI1, ARHGAP26, ARHGEF12, ARID1A, BCL10, BCOR, BTG1, CAMTA1, CARS1, CBFA2T3, CBFB, CCDC6, CCNB1IP1, CD274, CDH11, CDX2, CIITA, CLTC, CLTCL1, CNBP, CREB3L1, CTNNA1, DDX10, EBF1, EIF3E, ELL, EP300, EPS15, ETV6, EXT1, FHIT, FUS, IKZF1, KAT6B, KNL1, LRIG3, MLF1, MYH9, NAB2, NCOA4, NDRG1, NF1, NRG1, PATZ1, PER1, PML, PPARG, PTPRK, RAD51B, RANBP2
2. RHOH, RMI2, RPL22, RSPO2, SFPQ, SLC34A2, TPM3, TRIM33, WIF1, YWHAE, ZBTB16, ZNF331

Category: TSG;fusion